Pathway figure: Homocysteine mediates transcriptional changes of the inflammatory pathway signature genes in human retinal pigment epithelial cells.
Paper: Homocysteine mediates transcriptional changes of the inflammatory pathway signature genes in human retinal pigment epithelial cells. Mahavir Singh, et al. Int J Ophthalmol. 2017;10(5):696-704. PMC5437454, F5
Candidate Homo sapiens genes, from OCR of the figure and alias matching: PF4, CXCL10, CXCL9, PPBP, CXCL8, RPE, CXCL6, CXCL3, CXCL11, CXCL2, CXCL1, CXCL13, CXCL14, CXCL12, CXCL5

Caption: A simplified scheme depicting the potentially damaging effects in retinal cells that can initiate degenerative changes in the retina during AMD disease process.
